Canonical and non-canonical pathways triggering pyroptosis
From gum inflammation to oral cancers: pyroptosis as the molecular torchbearer in periodontitis-driven carcinogenesis. Shabnam Ghasemzadeh, et al. Discov Oncol. 2025 Dec;16(NA). PMC12401865, F1

Canonical and non-canonical pathways triggering pyroptosis. In the canonical pathway, a diverse array of stimuli induces the activation of inflammasomes, with NLRP3 being a prominent player. This activation event leads to the assembly of the inflammasome complex, the activation of caspase-1, and subsequent cleavage of pro-inflammatory cytokines and GSDMD. Notably, NF-κB can also stimulate the production of pro-inflammatory cytokines such as IL-1β and IL-18. The cleaved GSDMD then forms pores in the cell membrane, resulting in cell lysis and the release of pro-inflammatory molecules. On the other hand, the non-canonical pathway is specifically triggered by the detection of cytosolic LPS by caspase-11 (or caspase-4/5 in humans). Once activated, caspase-11 cleaves GSDMD, leading to pore formation and cell lysis. While the canonical pathway relies mainly on inflammasome activation, the non-canonical pathway involves a direct sensing of LPS. These pathways represent distinct mechanisms by which cells undergo pyroptosis, contributing to the inflammatory response and immune defense against pathogens. It is worth noting that these pathways can be interconnected and involve other inflammasomes and caspases, underscoring the complexity of pyroptosis

Candidate Mus musculus genes, from OCR of the figure and alias matching: Nlrp3, Il1, Gsdmd
